Reaction: Dihydroprecondylocarpine acetate <=> Dehydrosecodine + Acetate
KEGG reaction R13376

Equation
Dihydroprecondylocarpine acetate <=> Dehydrosecodine + Acetate

Compounds
  Acetate (C00033, C2H4O2)
  Dihydroprecondylocarpine acetate (C22935, C23H29N2O4)
  Dehydrosecodine (C22960, C21H24N2O2)

Pathways
  Indole alkaloid biosynthesis (map00901)
  Metabolic pathways (map01100)
  Biosynthesis of secondary metabolites (map01110)

Modules
  Vinblastine biosynthesis, geissoschizine => vinblastine (M00965)

Enzymes
  precondylocarpine acetate reductase (EC 1.3.1.128)

Comment
  spontaneous

References
  DeMars MD 2nd and O'Connor SE. Evolution and diversification of carboxylesterase-like [4+2] cyclases in aspidosperma and iboga alkaloid biosynthesis. Proc Natl Acad Sci U S A 121:e2318586121 (2024) PMID:38319969
